Cox1 synthesis and assembly pathway
MrpL35, a mitospecific component of mitoribosomes, plays a key role in cytochrome c oxidase assembly. Jodie M. Box, et al. Mol Biol Cell. 2017 Nov 15;28(24):3489-3499. PMC5683760, F1

Overview of the Cox1 synthesis and assembly pathway. Cox1 is synthesized on mitoribosomes tethered to the inner membrane at the site of the cotranslation insertion machinery containing the Oxa1 protein. Synthesis of Cox1 is promoted on activation by the translational activators Mss51 (and Pet309, not depicted) by their binding to the 5′-UTR of the COX1 mRNA. Following insertion into the membrane, the newly synthesized Cox1 protein forms an assembly intermediate with COX-specific assembly factors, including Cox14 and Coa3, which support the recruitment of Mss51 and its binding to the C-terminal end of the Cox1 protein. Further maturation of Cox1 (e.g., incorporation of heme) and assembly with nuclear encoded COX partner subunits, facilitated by specific chaperones, leads to the assembly of Cox1 into the active COX enzyme and promotes the release of Mss51, which in turn activates the next round of Cox1 synthesis. Abbreviations: IM, inner mitochondrial membrane; IMS, intermembrane space; Matrix, mitochondrial matrix space.

Candidate Homo sapiens genes, from OCR of the figure and alias matching: MSS51, PTGS1, OXA1L, COX8A, CPOX, COX5A, COX5B, COX6C, COX7C, COX4I1, COX4I2, COX6A1, COX6A2, COX6B1, COX6B2, COX7A1, COX7A2, COX7B, COX7B2, COX8C
